TPI enzyme module reactions in Escherichia coli
Subsystem of Haiman2020 Functional enzyme states in the E.coli glycolytic proteome metabolic model (BioModels MODEL2012150003), a genome-scale metabolic model of Escherichia coli. It holds 3 reactions and 1 gene.

1. TPI1
   E_TPI + Dihydroxyacetone-phosphate <-> E_TPI_c_dhap  (cytosol)
   Genes: b3919

2. TPI3
   E_TPI_c_dhap <-> E_TPI_c_g3p  (cytosol)
   Genes: b3919

3. TPI2
   E_TPI_c_g3p <-> E_TPI + Glyceraldehyde 3-phosphate  (cytosol)
   Genes: b3919